Possible Homo sapiens genes, matched automatically to the figure's text: PARK7, LRRK2, NOD2, ATG16L1, MAVS, NLRP3, TRAF6, ECSIT, SLC16A1, SLC22A5, PPIF, IRGM
Possible Mus musculus genes, matched automatically to the figure's text: Park7, Lrrk2, Nod2, Atg16l1, Mavs, Nlrp3, Traf6, Ecsit, H2-S, Slc16a1, Slc22a5, Ppif

Caption: Intestinal epithelial cells (IECs) sense the microbial environment via pattern recognition receptors including toll-like receptors (TLR) and take up diet and microbiota-derived metabolites. Activation of TLR signaling can impact the electron transport chain (ETC) and oxidative phosphorylation (OXPHOS) via TNF receptor associated factor (TRAF) 6 and ECSIT (Evolutionarily conserved signaling intermediate in Toll pathway), altering production of reactive oxygen species (ROS). Viral sensing involves mitochondrial antiviral-signaling protein (MAVS) and initiates inflammatory responses i.e., activating NFκB pathway. Microbiota-derived metabolites feed the tricarboxylic acid (TCA) cycle and mitochondrial beta oxidation or can enhance cellular energetics through salvage pathways (purines). Hydrogen sulfide (H2S) produced by bacteria can as electron donor for the ETC, but at high concentrations, inhibit Complex IV activity and other mitochondrial proteins. Mitochondria are embedded in an organelle network, in particular, an exchange of calcium, FAD, and ATP with the endoplasmic reticulum (ER) occurs at mitochondria-associated membranes (MAM) and is important for ER oxidative protein folding. Proteostasis, depending on protein import, chaperone activity, and proteases, is crucial to sustain mitochondrial functions, and disturbances of mitochondrial proteostasis are signaled by the mitochondrial unfolded protein response (UPRmt). Release of mitochondrial DNA and double-stranded (ds) mitochondrial RNA under stress conditions promotes inflammatory signaling and regulates cell cycle progression. Fission and fusion events as well as mitophagy are critical regulators of mitochondrial homeostasis and prevent accumulation of dysfunctional mitochondria and excess ROS production. Thus, mitochondria integrate environmental signals into metabolism, downstream employing various signaling pathways to contribute to cell fate decisions and determine cellular phenotypes. Gene names of known IBD risk variants involved in mitochondrial functions are given in dark red. AMPK AMP-activated protein kinase, NLRP3 NLR family pyrin domain containing 3, PGC1α Peroxisome proliferator-activated receptor gamma coactivator 1-alpha, PKR double-stranded RNA-activated protein kinase, SCFAs short chain fatty acids.
Paper: Intestinal epithelial cell metabolism at the interface of microbial dysbiosis and tissue injury. Eva Rath, et al. Mucosal Immunol. 2022;15(4):595-604. PMC9259489, F3
Pathway figure: Intestinal epithelial cell mitochondria serve as metabolic signaling platform translating microbiome-derived signals into mucosal responses
